One subsystem of iECSF_1327, a genome-scale metabolic model of Escherichia coli SE15: 71 reactions and 56 genes.

reaction | equation | compartment | EC | gene rule | PMID
Enterobacterial common antigen transferase (flippase, cytoplasm to periplasm) | Undecaprenyl-diphospho N-acetylglucosamine-N-acetylmannosaminuronate-N-acetamido-4,6-dideoxy-D-galactose [cytosol] => Undecaprenyl-diphospho N-acetylglucosamine-N-acetylmannosaminuronate-N-acetamido-4,6-dideoxy-D-galactose [periplasm] | several | - | ECSF_3632 | -
Enterobacterial common antigen polymerase (periplasm) | 2 Undecaprenyl-diphospho N-acetylglucosamine-N-acetylmannosaminuronate-N-acetamido-4,6-dideoxy-D-galactose => (enterobacterial common antigen)x2 undecaprenyl-diphosphate + H+ + Undecaprenyl diphosphate | periplasm | - | ECSF_3634 and ECSF_3625 | -
Enterobacterial common antigen polymerase (periplasm) | (enterobacterial common antigen)x2 undecaprenyl-diphosphate + Undecaprenyl-diphospho N-acetylglucosamine-N-acetylmannosaminuronate-N-acetamido-4,6-dideoxy-D-galactose => (enterobacterial common antigen)x3 undecaprenyl-diphosphate + H+ + Undecaprenyl diphosphate | periplasm | - | ECSF_3634 and ECSF_3625 | -
Enterobacterial common antigen polymerase (periplasm) | (enterobacterial common antigen)x3 undecaprenyl-diphosphate + Undecaprenyl-diphospho N-acetylglucosamine-N-acetylmannosaminuronate-N-acetamido-4,6-dideoxy-D-galactose => (enterobacterial common antigen)x4 undecaprenyl-diphosphate + H+ + Undecaprenyl diphosphate | periplasm | - | ECSF_3634 and ECSF_3625 | -
Enterobacterial common antigen (x4) O-antigen ligase (periplasm) | Core oligosaccharide lipid A + (enterobacterial common antigen)x4 undecaprenyl-diphosphate => (enterobacterial common antigen)x4 core oligosaccharide lipid A + H+ + Undecaprenyl diphosphate | periplasm | - | ECSF_3457 | -
Enterobacterial common antigen (x4) core oligosaccharide lipid A transport via ABC system (periplasm to extracellular) | ATP [cytosol] + (enterobacterial common antigen)x4 core oligosaccharide lipid A [periplasm] + H2O [cytosol] => ADP [cytosol] + (enterobacterial common antigen)x4 core oligosaccharide lipid A [extracellular space] + H+ [cytosol] + Phosphate [cytosol] | several | - | ECSF_3032 and ECSF_3033 and ECSF_3031 and ECSF_4149 and ECSF_4150 | -
Lipid A core kinase (periplasm) | Core oligosaccharide lipid A + Undecaprenyl diphosphate => Core oligosaccharide lipid A diphosphate + Undecaprenyl phosphate | periplasm | - | ECSF_2056 | -
Core oligosaccharide lipid A diphosphate transport via ABC system (periplasm to extracellular) | ATP [cytosol] + Core oligosaccharide lipid A diphosphate [periplasm] + H2O [cytosol] => ADP [cytosol] + Core oligosaccharide lipid A diphosphate [extracellular space] + H+ [cytosol] + Phosphate [cytosol] | several | - | ECSF_3032 and ECSF_3033 and ECSF_3031 and ECSF_4149 and ECSF_4150 | -
Undecaprenyl phosphate transport (cytoplasm to periplasm) | Undecaprenyl phosphate [periplasm] => Undecaprenyl phosphate [cytosol] | several | - | - | -
Undecaprenyl phosphate-L-Ara4FN transferase | Undecaprenyl phosphate + Uridine 5''-diphospho-{beta}-4-deoxy-4-formamido-L-arabinose => Undecaprenyl phosphate-4-amino-4-formyl-L-arabinose + UDP | cytosol | - | ECSF_2134 | -
Undecaprenyl phosphate-L-Ara4FN formylase | H2O + Undecaprenyl phosphate-4-amino-4-formyl-L-arabinose => Formate + Undecaprenyl phosphate-4-amino-4-deoxy-L-arabinose | cytosol | - | ECSF_2136 | -
Transport (cytoplasm to periplasm) | Undecaprenyl phosphate-4-amino-4-deoxy-L-arabinose [cytosol] => Undecaprenyl phosphate-4-amino-4-deoxy-L-arabinose [periplasm] | several | - | ECSF_2138 and ECSF_2139 | -
4-amino-4-deoxy-L-arabinotransferase (LPS lipid A modification, periplasmic face of membrane)) | Core oligosaccharide lipid A + Undecaprenyl phosphate-4-amino-4-deoxy-L-arabinose => 4-Amino-4-deoxy-L-arabinose modified core oligosaccharide lipid A + Undecaprenyl phosphate | periplasm | - | ECSF_2137 | -
Arabinose modified core oligosaccharide lipid A transport via ABC system (periplasm to extracellular) | 4-Amino-4-deoxy-L-arabinose modified core oligosaccharide lipid A [periplasm] + ATP [cytosol] + H2O [cytosol] => 4-Amino-4-deoxy-L-arabinose modified core oligosaccharide lipid A [extracellular space] + ADP [cytosol] + H+ [cytosol] + Phosphate [cytosol] | several | - | ECSF_3032 and ECSF_3033 and ECSF_3031 and ECSF_4149 and ECSF_4150 | -
KDO(2)-lipid IV A transport via ABC system (periplasm to extracellular) | ATP [cytosol] + H2O [cytosol] + KDO(2)-lipid IV(A) [periplasm] => ADP [cytosol] + H+ [cytosol] + KDO(2)-lipid IV(A) [extracellular space] + Phosphate [cytosol] | several | - | ECSF_3032 and ECSF_3033 and ECSF_3031 and ECSF_4149 and ECSF_4150 | -
3-deoxy -D-manno-octulosonic -acid 8-phosphate synthase | D-Arabinose 5-phosphate + H2O + Phosphoenolpyruvate => 3-Deoxy-D-manno-octulosonate 8-phosphate + Phosphate | cytosol | 2.5.1.55 | ECSF_1191 | -
3-deoxy-manno-octulosonate-8-phosphatase | H2O + 3-Deoxy-D-manno-octulosonate 8-phosphate => 3-Deoxy-D-manno-2-octulosonate + Phosphate | cytosol | 3.1.3.45 | ECSF_3030 | -
3-deoxy-manno-octulosonate cytidylyltransferase | CTP + 3-Deoxy-D-manno-2-octulosonate => CMP-3-deoxy-D-manno-octulosonate + Diphosphate | cytosol | 2.7.7.38 | ECSF_0839 | -
3-deoxy-D-manno-octulosonic acid transferase | CMP-3-deoxy-D-manno-octulosonate + 2,3,2'3'-Tetrakis(beta-hydroxymyristoyl)-D-glucosaminyl-1,6-beta-D-glucosamine 1,4'-bisphosphate => CMP + H+ + KDO-lipid IV(A) | cytosol | 2.4.99.12 | ECSF_3469 | -
3-deoxy-D-manno-octulosonic acid transferase | CMP-3-deoxy-D-manno-octulosonate + KDO-lipid IV(A) => CMP + H+ + KDO(2)-lipid IV(A) | cytosol | 2.4.99.13 | ECSF_3469 | -
Endotoxin Synthesis (lauroyl transferase) | Dodecanoyl-ACP (n-C12:0ACP) + KDO(2)-lipid IV(A) => Acyl carrier protein + KDO(2)-lipid IV(A) with laurate | cytosol | 2.3.1.241 | ECSF_0953 | -
UDP-N-acetylglucosamine acyltransferase | (R)-3-Hydroxytetradecanoyl-[acyl-carrier protein] + UDP-N-acetyl-D-glucosamine <=> Acyl carrier protein + UDP-3-O-(3-hydroxytetradecanoyl)-N-acetylglucosamine | cytosol | 2.3.1.129 | ECSF_0993 and ECSF_0196 | -
UDP-3-O-acetylglucosamine deacetylase | H2O + UDP-3-O-(3-hydroxytetradecanoyl)-N-acetylglucosamine => Acetate + UDP-3-O-(3-hydroxytetradecanoyl)-D-glucosamine | cytosol | 3.5.1.108 | ECSF_0106 | -
UDP-3-O-(3-hydroxymyristoyl)glucosamine acyltransferase | (R)-3-Hydroxytetradecanoyl-[acyl-carrier protein] + UDP-3-O-(3-hydroxytetradecanoyl)-D-glucosamine => Acyl carrier protein + H+ + UDP-2,3-bis(3-hydroxytetradecanoyl)glucosamine | cytosol | 2.3.1.191 | ECSF_0194 | -
Lipid A disaccaride synthase | 2,3-Bis(3-hydroxytetradecanoyl)-beta-D-glucosaminyl 1-phosphate + UDP-2,3-bis(3-hydroxytetradecanoyl)glucosamine => H+ + Lipid A Disaccharide + UDP | cytosol | 2.4.1.182 | ECSF_0197 | -
Tetraacyldisaccharide 4'kinase | ATP + Lipid A Disaccharide => ADP + H+ + 2,3,2'3'-Tetrakis(beta-hydroxymyristoyl)-D-glucosaminyl-1,6-beta-D-glucosamine 1,4'-bisphosphate | cytosol | 2.7.1.130 | ECSF_0836 | -
UDP-sugar hydrolase | H2O + UDP-2,3-bis(3-hydroxytetradecanoyl)glucosamine => 2 H+ + 2,3-Bis(3-hydroxytetradecanoyl)-beta-D-glucosaminyl 1-phosphate + UMP | cytosol | 3.6.1.54 | ECSF_0487 | -
Endotoxin Synthesis (myristoyl transferase) | KDO(2)-lipid IV(A) with laurate + Myristoyl-ACP (n-C14:0ACP) => Acyl carrier protein + KDO(2)-lipid (A) | cytosol | 2.3.1.243 | ECSF_1713 | -
Heptosyltransferase I (LPS core synthesis) | ADP-L-glycero-D-manno-heptose + KDO(2)-lipid (A) => ADP + H+ + Heptosyl-kdo2-lipidA | cytosol | 2.4 | ECSF_3456 | -
Heptosyltransferase II (LPS core synthesis) | ADP-L-glycero-D-manno-heptose + Heptosyl-kdo2-lipidA => ADP + H+ + Heptosyl-heptosyl-kdo2-lipidA | cytosol | 2 | ECSF_3455 | -
LPS heptose kinase I (LPS core synthesis) | ATP + Heptosyl-heptosyl-kdo2-lipidA => ADP + H+ + Phospho-heptosyl-heptosyl-kdo2-lipidA | cytosol | - | ECSF_3465 | -
Heptosyltransferase III (LPS core synthesis) | ADP-L-glycero-D-manno-heptose + Phospho-heptosyl-heptosyl-kdo2-lipidA => ADP + H+ + Heptosyl-phospho-heptosyl-heptosyl-kdo2-lipidA | cytosol | - | ECSF_3467 | -
LPS heptose kinase II (LPS core synthesis) | ATP + Heptosyl-phospho-heptosyl-heptosyl-kdo2-lipidA => ADP + H+ + Phospho-heptosyl-phospho-heptosyl-heptosyl-kdo2-lipidA | cytosol | - | ECSF_3460 | -
3-deoxy-D-manno-octulosonic acid transferase III (LPS core biosynthesis) | CMP-3-deoxy-D-manno-octulosonate + Phospho-heptosyl-phospho-heptosyl-heptosyl-kdo2-lipidA => CMP + H+ + Kdo-phospho-heptosyl-phospho-heptosyl-heptosyl-kdo2-lipidA | cytosol | - | ECSF_3459 | -
Rhamnosyltransferase I (LPS core biosynthesis) | DTDP-L-rhamnose + Kdo-phospho-heptosyl-phospho-heptosyl-heptosyl-kdo2-lipidA => DTDP + H+ + Inner core oligosaccharide lipid A (E coli) | cytosol | - | ECSF_3464 | -
Glucosyltransferase I (LPS core synthesis) | Inner core oligosaccharide lipid A (E coli) + UDPglucose => Glucosyl-inner core oligosaccharide lipid A + H+ + UDP | cytosol | - | ECSF_3466 | -
Galactosyltransferase I (LPS core synthesis) | Glucosyl-inner core oligosaccharide lipid A + UDPglucose => Galactosyl-glucosyl-inner core oligosaccharide lipid A + H+ + UDP | cytosol | - | ECSF_3463 | -
Glucosyltransferase II (LPS core synthesis) | Galactosyl-glucosyl-inner core oligosaccharide lipid A + UDPglucose => Glucosyl-galactosyl-glucosyl-inner core oligosaccharide lipid A + H+ + UDP | cytosol | - | ECSF_3462 | -
Glucosyltransferase III (LPS core synthesis) | Glucosyl-galactosyl-glucosyl-inner core oligosaccharide lipid A + UDPglucose => Glucosyl-glucosyl-galactosyl-glucosyl-inner core oligosaccharide lipid A + H+ + UDP | cytosol | - | ECSF_3461 | -
Heptosyltransferase IV (LPS core synthesis) | ADP-L-glycero-D-manno-heptose + Glucosyl-glucosyl-galactosyl-glucosyl-inner core oligosaccharide lipid A => ADP + Core oligosaccharide lipid A + H+ | cytosol | 2.4.1.56 | ECSF_3458 | -
Core oligosaccharide lipid A transport via ABC system (periplasm) | ATP [cytosol] + Core oligosaccharide lipid A [cytosol] + H2O [cytosol] => ADP [cytosol] + Core oligosaccharide lipid A [periplasm] + H+ [cytosol] + Phosphate [cytosol] | several | - | ECSF_0835 | -
Core oligosaccharide lipid A transport via ABC system (periplasm to extracellular) | ATP [cytosol] + Core oligosaccharide lipid A [periplasm] + H2O [cytosol] => ADP [cytosol] + Core oligosaccharide lipid A [extracellular space] + H+ [cytosol] + Phosphate [cytosol] | several | - | ECSF_3032 and ECSF_3033 and ECSF_3031 and ECSF_4149 and ECSF_4150 | -
Core oligosaccharide lipid A:hexadecanoate transferase (n-C16:0) (extracellular membrane) | Core oligosaccharide lipid A + H+ + Hexadecanoate (n-C16:0) => H2O + Hepta-acylated core oligosaccharide lipid A (E. coli) | extracellular space | - | ECSF_0562 | -
O16 anitgen (x4) ligase (periplasm) | Core oligosaccharide lipid A + (O16 antigen)x4 undecaprenyl diphosphate => H+ + (O16 antigen)x4 core oligosaccharide lipid A + Undecaprenyl diphosphate | periplasm | - | ECSF_3457 | -
O16 antigen (x4) core oligosaccharide lipid A transport via ABC system (periplasm to extracellular) | ATP [cytosol] + H2O [cytosol] + (O16 antigen)x4 core oligosaccharide lipid A [periplasm] => ADP [cytosol] + H+ [cytosol] + (O16 antigen)x4 core oligosaccharide lipid A [extracellular space] + Phosphate [cytosol] | several | - | ECSF_3032 and ECSF_3033 and ECSF_3031 and ECSF_4149 and ECSF_4150 | -
Lipid A transport via ABC system (periplasm) | ATP [cytosol] + H2O [cytosol] + KDO(2)-lipid (A) [cytosol] => ADP [cytosol] + H+ [cytosol] + KDO(2)-lipid (A) [periplasm] + Phosphate [cytosol] | several | - | ECSF_0835 | -
Lipid A transport via ABC system (periplasm to extracellular) | ATP [cytosol] + H2O [cytosol] + KDO(2)-lipid (A) [periplasm] => ADP [cytosol] + H+ [cytosol] + KDO(2)-lipid (A) [extracellular space] + Phosphate [cytosol] | several | - | ECSF_3032 and ECSF_3033 and ECSF_3031 and ECSF_4149 and ECSF_4150 | -
Lipid A:hexadecanoate transferase (n-C16:0) (extracellular membrane) | H+ + Hexadecanoate (n-C16:0) + KDO(2)-lipid (A) => H2O + Hepta-acylated KDO(2)-lipid (A) | extracellular space | - | ECSF_0562 | -
Phosphoethanolamine transferase (c-C16:1) | KDO(2)-lipid (A) + Phosphatidylethanolamine (dihexadec-9enoyl, n-C16:1) => 1,2-Diacyl-sn-glycerol (dihexadec-9-enoyl, n-C16:1) + Phosphoethanolamine KDO(2)-lipid (A) | periplasm | - | ECSF_3381 | -
Phosphoethanolamine lipid A transport via ABC system (periplasm to extracellular) | ATP [cytosol] + Phosphoethanolamine KDO(2)-lipid (A) [periplasm] + H2O [cytosol] => ADP [cytosol] + Phosphoethanolamine KDO(2)-lipid (A) [extracellular space] + H+ [cytosol] + Phosphate [cytosol] | several | - | ECSF_3032 and ECSF_3033 and ECSF_3031 and ECSF_4149 and ECSF_4150 | -
Phosphoethanolamine transferase (c-C16:1) | KDO(2)-lipid (A) + Phosphatidylethanolamine (dioctadec-11-enoyl, n-C18:1) => 1,2-Diacyl-sn-glycerol (dioctadec-11-enoyl, n-C18:1) + Phosphoethanolamine KDO(2)-lipid (A) | periplasm | - | ECSF_3381 | -
Endotoxin Synthesis (palmitoleoyl ACP) | Cis-hexadec-9-enoyl-[acyl-carrier protein] (n-C16:1) + KDO(2)-lipid IV(A) => Acyl carrier protein + KDO(2)-lipid IV(A) with palmitoleoyl | cytosol | - | ECSF_2248 | -
Endotoxin Synthesis (myristoyl transferase) | KDO(2)-lipid IV(A) with palmitoleoyl + Myristoyl-ACP (n-C14:0ACP) => Acyl carrier protein + Cold adapted KDO(2)-lipid (A) | cytosol | - | ECSF_1713 | -
Lipid (cold) A transport via ABC system (periplasm) | ATP [cytosol] + H2O [cytosol] + Cold adapted KDO(2)-lipid (A) [cytosol] => ADP [cytosol] + H+ [cytosol] + Cold adapted KDO(2)-lipid (A) [periplasm] + Phosphate [cytosol] | several | - | ECSF_0835 | -
Cold lipid A transport via ABC system (periplasm to extracellular) | ATP [cytosol] + H2O [cytosol] + Cold adapted KDO(2)-lipid (A) [periplasm] => ADP [cytosol] + H+ [cytosol] + Cold adapted KDO(2)-lipid (A) [extracellular space] + Phosphate [cytosol] | several | - | ECSF_3032 and ECSF_3033 and ECSF_3031 and ECSF_4149 and ECSF_4150 | -
Rhamanosyl-N-acetylglucosamyl-undecaprenyl diphosphate O-acetyltransferase (LPS O16 antigen biosynthesis) | Acetyl-CoA + Rhamanosyl-N-acetylglucosamyl-undecaprenyl diphosphate => O-acetyl-rhamanosyl-N-acetylglucosamyl-undecaprenyl diphosphate + CoA | cytosol | - | wbbJ | -
Glucosyltransferase I (LPS O16 antigen biosynthesis) | O-acetyl-rhamanosyl-N-acetylglucosamyl-undecaprenyl diphosphate + UDPglucose => Glucosyl-O-acetyl-rhamanosyl-N-acetylglucosamyl-undecaprenyl diphosphate + H+ + UDP | cytosol | - | ECSF_1921 | -
Galactofuranosyltransferase (LPS O16 antigen biosynthesis) | Glucosyl-O-acetyl-rhamanosyl-N-acetylglucosamyl-undecaprenyl diphosphate + UDP-D-galacto-1,4-furanose => Galactofuranosyl-glucosyl-O-acetyl-rhamanosyl-N-acetylglucosamyl-undecaprenyl diphosphate + H+ + UDP | cytosol | - | ECSF_1923 | -
Glucosyltransferase II (LPS O16 antigen biosynthesis) | Galactofuranosyl-glucosyl-O-acetyl-rhamanosyl-N-acetylglucosamyl-undecaprenyl diphosphate + UDPglucose => H+ + O16 antigen undecaprenyl diphosphate + UDP | cytosol | - | - | -
O16 antigen (flippase, cytoplasm to periplasm) | O16 antigen undecaprenyl diphosphate [cytosol] => O16 antigen undecaprenyl diphosphate [periplasm] | several | - | ECSF_1926 | -
O16 antigen polymerase (periplasm) | 2 O16 antigen undecaprenyl diphosphate => H+ + (O16 antigen)x2 undecaprenyl diphosphate + Undecaprenyl diphosphate | periplasm | - | ECSF_1924 and ECSF_1917 | -
O16 antigen polymerase (periplasm) | (O16 antigen)x2 undecaprenyl diphosphate + O16 antigen undecaprenyl diphosphate => H+ + (O16 antigen)x3 undecaprenyl diphosphate + Undecaprenyl diphosphate | periplasm | - | ECSF_1924 and ECSF_1917 | -
O16 antigen polymerase (periplasm) | (O16 antigen)x3 undecaprenyl diphosphate + O16 antigen undecaprenyl diphosphate => H+ + (O16 antigen)x4 undecaprenyl diphosphate + Undecaprenyl diphosphate | periplasm | - | ECSF_1924 and ECSF_1917 | -
Sedoheptulose 7-phosphate isomerase | Sedoheptulose 7-phosphate => D-Glycero-D-manno-heptose 7-phosphate | cytosol | 5.3.1.28 | ECSF_0229 | -
D-glycero-D-manno-heptose 7-phosphate kinase | ATP + D-Glycero-D-manno-heptose 7-phosphate => ADP + D-Glycero-D-manno-heptose 1,7-bisphosphate + H+ | cytosol | - | ECSF_2896 | -
D-glycero-D-manno-heptose 1,7-bisphosphate phosphatase | D-Glycero-D-manno-heptose 1,7-bisphosphate + H2O => D-Glycero-D-manno-heptose 1-phosphate + Phosphate | cytosol | - | ECSF_0216 | -
D-glycero-D-manno-hepose 1-phosphate adenyltransferase | ATP + D-Glycero-D-manno-heptose 1-phosphate + H+ => ADP-D-glycero-D-manno-heptose + Diphosphate | cytosol | 2.7.7.70 | ECSF_2896 | -
ADP-D-glycero-D-manno-heptose epimerase | ADP-D-glycero-D-manno-heptose => ADP-L-glycero-D-manno-heptose | cytosol | 5.1.3.20 | ECSF_3454 | -
UDP-glucuronate C-4'' decarboxylase | NAD+ + UDP-D-glucuronate => CO2 + NADH + UDP-4-keto-pyranose | cytosol | 1.1.1.305 | ECSF_2135 | -
UDP-4''-ketopentose:UDP-4-amino-4-deoxy-L-arabinose aminotransferase | L-Glutamate + UDP-4-keto-pyranose <=> 2-Oxoglutarate + Uridine 5''-diphospho-{beta}-4-deoxy-4-amino-L-arabinose | cytosol | 2.6.1.87 | ECSF_2133 | -
UDP-L-Ara4N formyltransferase | 10-Formyltetrahydrofolate + Uridine 5''-diphospho-{beta}-4-deoxy-4-amino-L-arabinose => H+ + 5,6,7,8-Tetrahydrofolate + Uridine 5''-diphospho-{beta}-4-deoxy-4-formamido-L-arabinose | cytosol | 2.1.2.13 | ECSF_2135 | -

Subsystem: Lipopolysaccharide Biosynthesis / Recycling